hypothetical protein (PA3127)

Organism: Pseudomonas aeruginosa PAO1
Location: Unknown
Specific function: N-acetyltransferase activity

Gene Ontology:
Function: N-acetyltransferase activity